PAX2 (paired box 2)
Homo sapiens, CollecTRI

Content: signed transcription factor to target gene interactions collected from curated and text-mined resources

Activated targets (10):
- WT1 (WT1 transcription factor): DoRothEA-A, ExTRI, GEREDB, NTNU curated, SIGNOR, TRRUST; PMID 16631587, 19342968, 8760285, 9178767, 9916932
- IL5 (interleukin 5): CytReg; PMID 25613757
- ROBO3 (roundabout guidance receptor 3): ExTRI, NTNU curated; PMID 12200151
- EN2 (engrailed homeobox 2): ExTRI, NTNU curated; PMID 10640701
- GCG (glucagon): ExTRI, GEREDB, NTNU curated; PMID 10938089, 11940591, 15012626
- GDNF (glial cell derived neurotrophic factor): ExTRI, GOA, NTNU curated; PMID 11731455, 22552444
- WNT4 (Wnt family member 4): ExTRI, NTNU curated; PMID 16368682
- NAIP (NLR family apoptosis inhibitory protein): ExTRI, NTNU curated; PMID 16735463
- RET (ret proto-oncogene): ExTRI, GEREDB, NTNU curated; PMID 17047028
- MITF (melanocyte inducing transcription factor): ExTRI, NTNU curated; PMID 12756174

Repressed targets (6):
- DEFB1 (defensin beta 1): ExTRI, NTNU curated; PMID 19118900
- ERBB2 (erb-b2 receptor tyrosine kinase 2): ExTRI, NTNU curated, TRRUST; PMID 10991938, 19005469
- L1CAM (L1 cell adhesion molecule): ExTRI, NTNU curated, TRRUST; PMID 21880579
- NPHS1 (NPHS1 adhesion molecule, nephrin): ExTRI, GEREDB, NTNU curated; PMID 16631587
- PAX6 (paired box 6): Pavlidis2021; PMID 11003833
- TP53 (tumor protein p53): GEREDB, TRRUST; PMID 16320598, 8521821

Targets with no sign in the literature, counted as activated by default (9):
- WNT5A (Wnt family member 5A): ExTRI, NTNU curated; PMID 19048125
- WNT1 (Wnt family member 1): GEREDB; PMID 7586754
- SIX1 (SIX homeobox 1): GEREDB; PMID 17035528
- ADAM10 (ADAM metallopeptidase domain 10): ExTRI, NTNU curated, TRRUST; PMID 21876729, 21880579
- PLAAT4 (phospholipase A and acyltransferase 4): GEREDB; PMID 12200151
- NCAM1 (neural cell adhesion molecule 1): GEREDB, TRRUST; PMID 16406048, 19485921
- GBX2 (gastrulation brain homeobox 2): ExTRI, NTNU curated; PMID 17067785
- PAX8 (paired box 8): GEREDB; PMID 17166926
- PAX5 (paired box 5): GEREDB; PMID 11704761, 17166926
